Curated chemical-gene interactions, Comparative Toxicogenomics Database
Organism: Rattus norvegicus

Interactions in context:
- CGA protein results in increased secretion of the compound (PMID 14657608)
- Sodium Glutamate inhibits the reaction [CGA protein results in increased secretion of the compound] (PMID 14657608)

Effects on cell and tissue processes:
- [Sodium Glutamate results in decreased progesterone secretion] which results in decreased abundance of the compound, in Leydig Cells (PMID 14657608)

Compound: 7-hydroxyprogesterone (MeSH C067881)
